Pathway figure: Synthetic pathway for hydrazono acyclic nucleoside 2h–2o
Paper: Synthesis of some novel hydrazono acyclic nucleoside analogues. Mohammad N Soltani Rad, et al. Beilstein J Org Chem. 2010;6:49. PMC2887276, Scheme 2
